SEED subsystem: Serotype determining Capsular polysaccharide biosynthesis in Staphylococcus

Subsystem: Serotype determining Capsular polysaccharide biosynthesis in Staphylococcus

This subsystem's description is:

For more information, please check out the description and the additional notes tabs, below

DiagramFunctional RolesSubsystem SpreadsheetAdditional Notes 

Oops! We thought there was a diagram here, but we can't find it. Sorry

Group Alias
Abbrev.Functional RoleReactionsScenario ReactionsGOLiterature
SubsetsColoring
collapsed
expanded


  
*A*B*C*D*E*F*G*H*I*J*K*L*M*O*N*P
=========================================

Notes copied from Capsular_polysaccharide_biosynthesis_in_Staphylococcus:
--------------References:-----------------
The Staphylococcus aureus allelic genetic loci for serotype 5 and 8 capsule expression contain the type-specific genes flanked by common genes.
Sau S, Bhasin N, Wann ER, Lee JC, Foster TJ, Lee CY.
Microbiology. 1997 Jul;143 ( Pt 7):2395-405.
PMID: 9245821

cap5A through cap5G and cap5L through cap5P are essentially identical to those of cap8A through cap8G and cap8L through cap8P. (Serotypes differ in alleles H, I, J, K)

Variant code 5 means the strain has type 5 serotype.
Variant code 8 means the strain has type 8 serotype.